Organism: Pyricularia oryzae (strain 70-15 / ATCC MYA-4617 / FGSC 8958) (Rice blast fungus) (Magnaporthe oryzae)

Sub-pathway: 3,4-dihydroxybenzoate from 3-dehydroquinate
Step 1 of 2: Catabolic 3-dehydroquinase, gene qutE, UniProt A4QYU7, EC 4.2.1.10
  3-dehydroquinate = 3-dehydroshikimate + H2O [RHEA:21096]
  Function: Is involved in the catabolism of quinate. Allows the utilization of quinate as carbon source via the beta-ketoadipate pathway.
  Evidence for the pathway: by sequence model

Pathway: 3,4-dihydroxybenzoate biosynthesis (aromatic compound metabolism) in Pyricularia oryzae (strain 70-15 / ATCC MYA-4617 / FGSC 8958) (Rice blast fungus) (Magnaporthe oryzae).
